MNXR111407: L-iduronidase

Reaction: L-idopyranuronic acid (MNXM163836) + G12336 (MNXM7898) = G13042 (MNXM9320) + H2O (WATER)
Not balanced or not checked.
Compounds:
- L-idopyranuronic acid (MNXM163836; chebi:47903), C6H10O7, charge 0, SMILES O=C(O)[C@@H]1OC(O)[C@H](O)[C@@H](O)[C@@H]1O
- G12336 (MNXM7898; keggG:G12336)
- G13042 (MNXM9320; keggG:G13042)
- H2O (WATER; mnx:WATER), H2O, charge 0, SMILES [H]O[H]
EC numbers: 3.2.1.76 (L-iduronidase)

The same reaction in each source database:
- KEGG R07822: G13042 + H2O <=> G12336 + L-Iduronic acid
